Organism: Saccharomyces cerevisiae S288C
EC: 3.1.4.2
Location: Cytoplasm
General function: Involved in protein binding
Specific function: Glycerophosphocholine glycerophosphodiesterase responsible for the hydrolysis of intracellular glycerophosphocholine into glycerol-phosphate and choline. The choline is used for phosphatidyl-choline synthesis. Required for utilization of glycerophosphocholine as phosphate source

Pathways:
Choline metabolism (PW002494); Glycerophospholipid metabolism (PW002493); Lysolipid incorporation into ER (PW002532); Lysolipid incorporation into ER PC(10:0/10:0) (PW002780); Lysolipid incorporation into ER PC(14:0/14:0) (PW002783); Glycerophospholipid metabolism (ec00564)

Reactions:
Glycerophosphocholine + water => hydron + Glycerol 3-phosphate + Choline
Glycerophosphocholine + water => Ethanol + Choline
water + Glycerophosphocholine => Glycerol 3-phosphate + Choline + hydron

Metabolites:
Glycerol 3-phosphate; Choline; Glycerophosphocholine; sn-Glycero-3-phosphocholine; hydron; Ethanol; water; sn-glycerol 3-phosphate

Gene Ontology:
Function: catalytic activity; lipase activity; phospholipase activity; phospholipase C activity; phosphoric diester hydrolase activity; glycerophosphodiester phosphodiesterase activity; hydrolase activity; hydrolase activity, acting on ester bonds; phosphoric ester hydrolase activity
Process: lipid metabolic process; metabolic process; primary metabolic process; small molecule metabolic process; alcohol metabolic process; polyol metabolic process; alditol metabolic process; glycerol metabolic process; signaling; signaling pathway; intracellular signaling pathway

References:
PMID 9169875, PMID 14562095, PMID 14562106, PMID 16141200, PMID 16172116, PMID 17563356, PMID 18407956

Protein: Glycerophosphodiester phosphodiesterase GDE1 (GDE1, YPL110C, UniProt Q02979)